# SRC (SRC proto-oncogene, non-receptor tyrosine kinase) (part 1 of 2)

Organism: Homo sapiens
Source: PhosphoSitePlus kinase-substrate dataset
Notation: residue and position, then seven residues on each side, with modifiable residues in lower case

Substrates (295):
- ABL1: Y488 EGCPEKVyELMRACW in PK_Tyr_Ser-Thr (in vivo and in vitro)
- ACLY: Y682 sRtTDGVyEGVAIGG in Ligase_CoA (in vivo and in vitro); Y252 EAyPEEAyIADLDAk in Citrate_bind (in vivo and in vitro); Y1006 PAtPLLDyALEVEkI in Citrate_synt (in vivo and in vitro); Y227 KVDATADyICkVkWG (in vivo and in vitro)
- AFAP1: Y93 TSSLPEGyyEEAVPL (in vivo); Y125 MSSSYESyDEEEEDG (in vivo); Y453 PEALHyDyIDVEMSA (in vivo); Y94 SSLPEGyyEEAVPLs (in vivo); Y451 TDPEALHyDyIDVEM (in vivo)
- AGO2: Y529 LPGKtPVyAEVkRVG in Piwi (in vivo); Y393 AsFNtDPyVREFGIM in ArgoL2 (in vivo and in vitro); Y749 HPTEFDFyLCsHAGI in Piwi (in vivo)
- AGTR1: Y319 YFLQLLKyIPPKAKS (in vitro)
- AKAP8: Y53 TTGATySyGPASWEA (in vivo); Y154 RPsySyDyEFDLGSD (in vivo); Y539 IVkMLEkyLKGEDPF in AKAP95 (in vivo); Y146 CLPEHNPyRPsySyD (in vivo); Y170 NGsFGGQySECRDPA (in vivo); Y51 SVTTGATySyGPASW (in vivo); Y152 PyRPsySyDyEFDLG (in vivo and in vitro); Y150 HNPyRPsySyDyEFD (in vivo); Y80 PAMHMASyGPEPCTD (in vivo); Y311 KRkQFQLyEEPDTkL (in vivo); Y436 TVEFLQEyIVNRNKK in AKAP95 (in vivo)
- ANXA1: Y21 IENEEQEyVQtVkss (in vitro)
- ANXA2: Y24 HstPPsAyGsVkAyt (in vivo)
- AP2B1: Y737 THRQGHIyMEMNFTN in Alpha_adaptinC2 (in vivo and in vitro)
- AR: Y535 MDSYSGPyGDMRLET (in vivo)
- ARAF: Y302 GyRDsGyyWEVPPSE (in vivo); Y301 LGyRDsGyyWEVPPS (in vivo)
- ARHGAP35: Y1087 DGFDPsDyAEPMDAV in RhoGAP_pG1_pG2 (in vivo); Y1105 RNEEENIysVPHDst in RhoGAP_pG1_pG2 (in vivo)
- ARHGAP5: Y1109 kGysDEIyVVPDDsQ in RhoGAP_pG1_pG2 (in vivo)
- ARHGDIA: Y27 EDEHsVNykPPAQKs in Rho_GDI (in vivo); Y156 YGPRAEEyEFLtPVE in Rho_GDI (in vivo and in vitro)
- ARHGDIB: Y24 ELdskLNykPPPQks in Rho_GDI (in vivo and in vitro); Y153 yGPRPEEyEFLtPVE in Rho_GDI (in vivo and in vitro)
- ARHGEF2: Y198 IDEAEVIySELMSDF (in vivo)
- ARHGEF4: Y94 VGSEEDLyDDLHSSS (in vivo and in vitro)
- ARHGEF7: Y442 PAPLTPAyHTLPHPS (in vivo)
- ATG9A: Y8 MAQFDTEyQRLEAsy (in vivo and in vitro); Y15 yQRLEAsysDsPPGE (in vitro)
- ATP1A1: Y149 ITGCFSYyQEAKSSk in TM (in vitro); Y260 tARGIVVytGDrtVM in E1-E2_ATPase (in vivo and in vitro)
- ATXN2L: Y744 VPGQQGKyRGAKGSL (in vitro)
- AURKA: Y148 kGkFGNVyLAREKQS in Pkinase (in vivo)
- BAIAP2L1: Y156 GsRNALkyEHKEIEy in IMD (in vivo); Y439 VVIPPPDyLECLsMG (in vivo); Y163 yEHKEIEyVEtVTSR in IMD (in vivo); Y37 LINLGKNyEkAVNAM in IMD (in vivo); Y274 SNVVRKDyDtLskCs (in vivo); Y293 PAPSGRAytsPLIDM (in vivo)
- BCAR1: Y128 SKAQQGLyQVPGPsP (in vivo)
- BCKDK: Y246 RRLCEHkyGNAPRVR (in vivo and in vitro)
- BCLAF1: Y80 YRGrGrGyyQGGGGr (in vitro); Y408 DtEEtEDyRQFRksV in THRAP3_BCLAF1 (in vitro); Y81 RGrGrGyyQGGGGry (in vitro); Y150 SSRSSsPysksPVsK in THRAP3_BCLAF1 (in vitro); Y93 GryHrGGyrPVWNRR (in vitro); Y284 VGNGssRysPsQNsP in THRAP3_BCLAF1 (in vitro)
- BDKRB2: Y347 RKKSWEVyQGVCQKG (in vitro); Y177 GVRWAKLysLVIWGC in TM; 7tm_1 (in vitro)
- BMX: Y566 RYVLDDQyVsSVGTK in PK_Tyr_Ser-Thr (in vivo and in vitro)
- CACNA1C: Y2217 ELQDSRVyVSSL___ (in vitro)
- CAPN2: Y625 RSGtMNSyEMRkALE (in vivo)
- CASP8: Y380 tDsEEQPyLEMDLSs in Peptidase_C14 (in vivo and in vitro); Y397 TDSEEQPyLEMDLSS in Peptidase_C14 (in vivo)
- CASP9: Y251 LQFPGAVyGTDGCPV in Peptidase_C14 (in vitro)
- CAV1: Y14 VDsEGHLytVPIREQ (in vivo and in vitro)
- CAV2: Y19 LFMDDDsysHHsGLE in Caveolin (in vivo)
- CBL: Y774 sENEDDGyDVPKPPV (in vivo); Y731 QQIDSCTyEAMyNIQ (in vivo)
- CBLC: Y341 SEEQLQLyWAMDSTF (in vitro)
- CCDC88A: Y1799 QSkDsNPyAtLPRAS (in vivo and in vitro); Y1765 PRktEDtyFISSAGk (in vivo and in vitro)
- CCDC88C: Y2025 PQTVWyEyGCV____ (in vivo and in vitro); Y2023 GDPQTVWyEyGCV__ (in vivo and in vitro)
- CCR7: Y155 LCIsIDRyVAIVQAV in 7tm_1 (in vivo)
- CD46: Y354 kADGGAEyAtyQtkS (in vitro)
- CD93: Y644 sRAMENQySPTPGTD (in vivo); Y628 PQNAADsysWVPERA (in vivo)
- CDC25A: Y59 LQGLGSDyEQPLEVK (in vivo and in vitro); Y486 SYCEPPSyRPMHHED (in vitro)
- CDC42 (cell division cycle 42): Y64 DTAGQEDyDRLRPLS in Ras (in vivo and in vitro)
- CDCP1: Y734 KDNDsHVyAVIEDTM (in vivo); Y762 LQPEVDTyRPFQGTM (in vivo); Y743 VIEDTMVyGHLLQDS (in vivo)
- CDH1: Y754 DtRDNVyyyDEEGGG (in vivo); Y797 tLMsVPRyLPRPANP (in vivo)
- CDH2 (cadherin 2): Y884 SSGGEQDyDyLNDWG in CADH_Y-type_LIR (in vitro); Y886 GGEQDyDyLNDWGPR in CADH_Y-type_LIR (in vitro); Y852 NDPTAPPyDSLLVFD in CADH_Y-type_LIR (in vitro); Y820 PIHAEPQyPVRsAAP (in vitro); Y860 DSLLVFDyEGSGSTA in CADH_Y-type_LIR (in vitro)
- CDH5: Y731 PyDTLHIyGyEGSES in CADH_Y-type_LIR (in vivo); Y685 LDARPsLyAQVQKPP (in vivo and in vitro); Y658 GEMDTTSyDVSVLNs (in vivo)
- CDK1: Y15 EkIGEGtyGVVykGR in Pkinase (in vitro); Y15 EkIGEGtyGVVykGR in Pkinase (in vitro, chicken kinase)
- CDK4: Y17 AEIGVGAyGTVYkAR in Pkinase (in vitro)
- CDKN1B (cyclin dependent kinase inhibitor 1B): Y88 kGsLPEFyyRPPRPP (in vivo and in vitro); Y74 HkPLEGkyEWQEVEk in CDI (in vivo and in vitro); Y89 GsLPEFyyRPPRPPK (in vivo and in vitro)
- CEACAM1: Y520 LTATEIIysEVKKQ_ (in vivo and in vitro); Y493 NKMNEVtysTLNFEA (in vivo and in vitro)
- CFL1: Y68 GQtVDDPyAtFVkML in Cofilin_ADF (in vivo and in vitro)
- CHKA: Y333 LMLIDFEySSYNYRG in Choline_kinase (in vivo); Y197 RSLGPkLyGIFPQGR in Choline_kinase (in vivo)
- CHN2: Y21 VSSDAEEyQPPIWKS (in vivo and in vitro)
- CHRNA7: Y386 ASNGNLLyIGFRGLD in Neur_chan_memb (in vitro); Y442 KILEEVRyIANRFRC in Neur_chan_memb (in vitro)
- CLTC: Y1477 LFITEEDyQALRtSI in Clathrin (in vitro)
- CNKSR1: Y665 KEQNRELySEGLGAW (in vivo); Y519 PPREEDCySETEAED (in vivo); Y26 LDDsLQDyPFEDWQL in SAM_1 (in vivo)
- CNN2: Y12 QFNkGPsyGLsAEVk (in vivo)
- CNN3: Y10 HFNkGPsyGLsAEVK (in vivo)
- CORO7: Y758 GDTRVFLyELLPEsP (in vivo and in vitro); Y288 GERQLYCyEVVPQQP (in vitro); Y712 SERQLLLyEAEALAG (in vivo); Y738 PSTLLPSyDPDTGLV (in vivo)
- CTNNB1: Y86 VADIDGQyAMTRAQR (in vivo); Y333 NIMRTytyEkLLWTT (in vivo and in vitro); Y654 RNEGVAtyAAAVLFR (in vivo)
- CTTN (cortactin): Y470 AyATEAVyESAEAPG (in vivo and in vitro); Y334 VTQVssAyQktVPVE (in vivo); Y486 yPAEDStyDEYENDL (in vitro)
- CYP19A1: Y361 KVMENFIyESMRYQP in p450 (in vivo and in vitro)
- DAAM1: Y652 LERTFSAyQRQQDFF in FH2 (in vivo and in vitro)
- DAPK1: Y490 HCAAWHGyySVAKAL in Ank_2 (in vivo and in vitro); Y491 CAAWHGyySVAKALC in Ank_2 (in vivo and in vitro)
- DAPP1: Y139 kVEEPsIyEsVRVHT (in vivo and in vitro)
- DDR2: Y736 FGMSRNLysGDyyRI in PK_Tyr_Ser-Thr (in vitro); Y740 RNLysGDyyRIQGRA in PK_Tyr_Ser-Thr (in vitro); Y471 EQGsNstyDrIFPLR (in vivo); Y741 NLysGDyyRIQGRAV in PK_Tyr_Ser-Thr (in vitro)
- DGKA: Y335 ILPPSSIyPSVLASG (in vivo and in vitro); Y335 ILPPSSIyPSVLASG (in vivo, chicken kinase)
- DLG4: Y523 REDSVLSyETVTQME (in vivo and in vitro)
- DMAP1: Y246 EQVAEEEyLLQELRK in DMAP1 (in vivo and in vitro)
- DNM2: Y597 NtEQRNVykDLRQIE in PH (in vivo)
- DOK1: Y362 DPKEDPIyDEPEGLA (in vivo)
- DUSP12: Y179 VDTSSAIyKQYRLQK (in vivo and in vitro)
- DVL2: Y18 VGEtKVIyHLDEEET in DIX (in vitro); Y275 VTLNMEKyNFLGISI in PDZ (in vitro); Y295 ERGDGGIyIGSIMkG in PDZ (in vitro); Y463 SDVVDWLyHHVEGFP in DEP (in vitro); Y27 LDEEETPyLVkIPVP in DIX (in vitro)
- EGFR: Y764 kEILDEAyVMAsVDN in PK_Tyr_Ser-Thr (in vitro); Y1092 tFLPVPEyINQsVPk (in vivo); Y1110 GsVQNPVyHNQPLNP (in vivo); Y1016 DVVDADEyLIPQQGF (in vivo and in vitro); Y869 LGAEEkEyHAEGGkV in PK_Tyr_Ser-Thr (in vivo and in vitro); Y727 sGAFGtVykGLWIPE in PK_Tyr_Ser-Thr (in vitro); Y944 PICtIDVyMIMVKCW in PK_Tyr_Ser-Thr (in vivo and in vitro); Y1125 APsRDPHyQDPHstA (in vitro); Y915 MTFGSkPyDGIPASE in PK_Tyr_Ser-Thr (in vivo and in vitro); Y1092 tFLPVPEyINQsVPk (in vivo, mouse kinase); Y869 LGAEEkEyHAEGGkV in PK_Tyr_Ser-Thr (in vivo, mouse kinase)
- ELMO1: Y724 PsNyDFVyDCN____ (in vivo); Y720 IPKEPsNyDFVyDCN (in vivo)
- EMD (emerin): Y74 tRGDADMyDLPkkED (in vivo and in vitro); Y95 kGyNDDyyEEsyFtT (in vivo and in vitro); Y59 sssAAssysFsDLNs (in vivo and in vitro)
- ENG: Y612 LLTAALWyIySHTRS (in vivo); Y614 TAALWyIySHTRSPS (in vivo)
- EPS8: Y485 EHssVsEyHPADGyA (in vivo); Y774 CPEGARVysQITVQk in SAM_3 (in vivo); Y525 NRHIDRNyEPLKtQP (in vivo); Y602 LGRADPPytHtIQKQ (in vivo)
- ERBB2 (erb-b2 receptor tyrosine kinase 2): Y877 LDIDEtEyHADGGkV in PK_Tyr_Ser-Thr (in vivo and in vitro)
- ESR1: Y537 CKNVVPLyDLLLEML (in vitro)
- ETS1: Y283 sLQRVPsyDsFDsED in Ets1_N_flank (in vivo)
- EWSR1: Y278 HPSSMGVyGQESGGF (in vivo)
- EYA3: S138 SGLIQTPsPSQHSVL (in vivo); Y426 YRKVREIyDKHkSNV (in vitro); Y77 QMySAKPyAHILSVP (in vivo and in vitro); Y508 IFPIENIySATKIGk (in vitro); Y90 VPVSETAyPGQTQyQ (in vivo and in vitro); Y208 TILGQNQyQACYPSS (in vivo and in vitro); S157 GLTTSQPsPAHYSYP (in vivo); Y96 AyPGQTQyQTLQQTQ (in vitro); S438 SNVGGLLsPQRKEAL (in vivo); Y108 QTQPyAVyPQATQTy (in vivo and in vitro); Y237 TTLAATTyQSEKPSV (in vitro); S225 GVTGQTNsDAESTTL (in vivo); Y72 NDyTSQMySAKPyAH (in vivo and in vitro); Y325 HSLLTGSyAQKYGKD (in vivo); Y67 IPRSSNDyTSQMySA (in vitro); Y105 TLQQTQPyAVyPQAT (in vivo and in vitro); Y532 RFGKkVTyVVIGDGR (in vitro)
- EZR (ezrin): Y478 PPPPPPVyEPVsyHV (in vivo and in vitro); Y146 kEVHksGyLSsERLI in FERM_M (in vivo and in vitro); Y478 PPPPPPVyEPVsyHV (in vivo, mouse kinase)
- F11R: Y280 tSsKkVIysQPsARs (in vivo and in vitro)
- FBXO5: Y142 ALETSRLyEDsGYSs (in vivo and in vitro)
- FCRL3: Y722 EEDDEENyENVPRVL (in vitro); Y662 PGDSNPIySQIWSIQ (in vitro); Y692 HEELTVLySELKKTH (in vitro); Y650 PMELEPMySNVNPGD (in vitro)
- FER: Y714 RQEDGGVyssSGLkQ in PK_Tyr_Ser-Thr (in vivo)
- FERMT2: Y193 skTMTPtyDAHDGsP (in vivo)
- FHIT (fragile histidine triad diadenosine triphosphatase): Y114 FHRNDsIyEELQKHD (in vivo and in vitro)
- FHL1: Y149 FPkGEDFyCVTCHET in LIM (in vitro); Y272 VFHQEQVyCPDCAkK in LIM (in vitro)
- FHOD1: Y99 REMLEGFyEEISKGR in Formin_GBD_N (in vivo)
- FIP1L1: Y110 IKTGAPQyGsyGTAP (in vivo)
- FLOT1: Y56 NVkSEkVyTRHGVPI in Band_7 (in vivo); Y149 MGISVVSyTLkDIHD in Band_7 (in vivo)
- FLT4: Y830 PLEEQCEyLSyDASQ (in vitro); Y1063 FGLARDIykDPDyVR in PK_Tyr_Ser-Thr (in vivo and in vitro); Y1333 ARGGQVFyNSEyGEL (in vitro); Y853 HLGRVLGyGAFGKVV in PK_Tyr_Ser-Thr (in vitro); Y1337 QVFyNSEyGELSEPS (in vivo and in vitro); Y833 EQCEyLSyDASQWEF (in vitro)
- FOS: Y30 AGDSLSYyHsPADSF (in vivo and in vitro); Y10 FSGFNADyEASSSRC (in vivo and in vitro)
- FUBP1: Y268 FREVRNEyGsRIGGN (in vitro); Y625 yyRQQAAyyAQtsPQ in DUF1897 (in vitro); Y58 TsLNsNDyGyGGQkR (in vivo)
- FUS: Y526 QDrrErPy_______ (in vivo)
- FXN: Y118 EDLADKPyTFEDYDV in Frataxin_Cyay (in vitro)
- G3BP1: Y133 VHNDIFRyQDEVFGG in NTF2 (in vitro)
- G6PD: Y428 DLtyGNRyKNVkLPD in G6PD_C (in vivo); Y249 GTEGRGGyFDEFGII in G6PD_C (in vivo and in vitro); Y507 GFQyEGtykWVNPHk in G6PD_C (in vivo); Y322 EGEATkGyLDDPTVP in G6PD_C (in vivo and in vitro); Y112 NsyVAGQyDDAASYQ in G6PD_N (in vivo and in vitro)
- GAB1 (GRB2 associated binding protein 1): Y242 FFQQQMIyDsPPSRA (in vivo and in vitro); Y373 AsDtDssyCIPTAGM (in vivo and in vitro); Y317 PPtPGNtyQIPRTFP (in vivo and in vitro); Y259 AsVDssLyNLPRSys (in vivo and in vitro); Y627 KGDKQVEyLDLDLDs (in vivo and in vitro)
- GAK: Y1149 CTQPRPNyAsNFsVI (in vivo and in vitro); Y412 kGDLDISyITSRIAV (in vivo and in vitro)
- GAPDH: Y42 DPFIDLNyMVyMFQy in Gp_dh_N (in vivo and in vitro)
- GBF1: Y515 VENPKMPyEMKEMAL in Sec7_N (in vivo); Y1373 PsPLINQysLTVGLD (in vivo); Y377 AsVHDMDyVNPRGVR (in vivo); Y876 QDILEDMyHAIKNEE in Sec7 (in vivo and in vitro); Y1567 VRMQALTyLQRALLV (in vivo); Y898 TGLVRENyVWNVLLH (in vivo); Y317 EQPGsPGySTATEPG (in vivo); Y1513 HTRAASIySSWAEEQ (in vivo); Y1487 DEGVPASyHTVSLQV (in vivo); Y1244 RVSHQVAyGLHELLK (in vivo)
- GIT1: Y284 EELAMDVyDEVDRRE in GIT_SHD (in vitro); Y321 FLPVNPEySATRNQG (in vivo); Y246 PDHKNGHyIIPQMAD (in vitro)
- GJA1 (gap junction protein alpha 1): Y265 kDCGsQkyAyFNGCs (in vivo and in vitro); Y247 VKGksDPyHAtsGAL (in vivo and in vitro); Y313 sEQNWANysAEQNRM in Connexin43 (in vivo and in vitro); Y265 kDCGsQkyAyFNGCs (in vivo, rat kinase)
- GLO1: Y136 GIAVPDVysACkRFE in Glyoxalase (in vivo and in vitro)
- GLRB: Y435 RDFELSNyDCYGkPI in Neur_chan_memb (in vivo)
- GRB10: Y67 NASLESLySACSMQS (in vivo and in vitro)
- GRIK2: Y590 RFSPYEWyNPHPCNP in Lig_chan (in vivo)
- GRIN1: Y837 LIFIEIAyKRHKDAR in CaM_bdg_C0 (in vivo)
- GRIN2A: Y1267 PATGEQVyQQDWAQN in NMDAR2_C (in vitro); Y1387 GRCPSDPyKHSLPSQ in NMDAR2_C (in vivo); Y1325 RLLEGNFyGSLFSVP in NMDAR2_C (in vivo and in vitro); Y1292 RISRQHsyDNIVDKP in NMDAR2_C (in vivo); Y1184 GLsNNDQyKLySKHF in NMDAR2_C (in vitro); Y1423 SRGHNDVyISEHVMP in NMDAR2_C (in vitro)
- GRK2: Y86 ARPLVEFyEEIKKyE in RGS (in vivo); Y13 AVLADVSyLMAMEkS (in vivo); Y92 FyEEIKKyEkLETEE in RGS (in vivo)
- GSK3B: Y216 RGEPNVsyICsRyyR in Pkinase (in vivo)
- GSN: Y651 ALGGkAAyRTsPRLK (in vitro); Y438 GDSYIILyNYRHGGR in Gelsolin (in vivo); Y465 VPVDPATyGQFYGGD in Gelsolin (in vitro); Y409 TDGLGLsyLSSHIAN (in vitro); Y603 LKTPsAAyLWVGTGA in Gelsolin (in vitro); Y86 VPVPTNLyGDFFTGD in Gelsolin (in vitro)
- GTF2I: Y248 EESEDPDyyQyNIQG (in vivo); Y248 EESEDPDyyQYNIQA (in vivo); Y249 ESEDPDyyQYNIQAG (in vivo); Y611 KPELVISyLPPGMAS (in vivo)
- GUCY1B1: Y192 ESKEEDFyEDLDRFE (in vivo and in vitro)
- HCN4: Y531 RRQYQEKyKQVEQYM (in vivo)
- HCRTR1: Y358 SAANPIIyNFLSGKF in 7tm_1; TM (in vivo)
- HDAC3: Y331 PySEyFEyFAPDFTL (in vivo and in vitro); Y325 AISEELPySEyFEyF (in vivo); Y328 EELPySEyFEyFAPD (in vivo and in vitro)
- HIPK2: Y361 SkAVCstyLQsRYyR in Pkinase (in vivo)
- HK1: Y732 YDrLVDEysLNAGkQ in Hexokinase_2 (in vivo and in vitro)
- HK2: Y686 GTGSNACyMEEMRNV in Hexokinase_2 (in vivo and in vitro)
- HLA-A (major histocompatibility complex, class I, A): Y344 sDRkGGsytQAAssD in MHC_I_C (in vitro)
- HLA-B: Y344 SGGkGGsySQAACsD in MHC_I_C (in vitro)
- HNF4A: Y288 IDDNEyAyLKAIIFF in Hormone_recep (in vivo and in vitro); Y23 SAALDPAyTTLEFEN (in vivo and in vitro); Y286 LQIDDNEyAyLKAII in Hormone_recep (in vivo and in vitro)
- HNRNPK: Y234 PNFyDETyDyGGFTM (in vivo and in vitro); Y230 QPyDPNFyDETyDyG (in vivo and in vitro); Y236 FyDETyDyGGFTMMF (in vivo and in vitro); Y458 LQNsVkQySGkFF__ (in vitro); Y380 yAGGrGsyGDLGGPI (in vivo and in vitro); Y225 IkGRAQPyDPNFyDE (in vivo and in vitro); Y72 IkALRTDyNAsVsVP in KH_1 (in vivo and in vitro)
- HRAS: Y64 DTAGQEEySAMRDQY in Ras (in vitro); Y96 SFEDIHQyREQIKRV in Ras (in vitro); Y32 QNHFVDEyDPtIEDs in Ras (in vitro)
- HSP90AA1: Y197 LkEDQtEyLEErRIk in HSP90 (in vitro)
- HSP90AB1: Y301 DDItQEEyGEFyksL in HSP90 (in vivo and in vitro)
- IKBKB: Y188 sFVGTLQyLAPELLE in Pkinase (in vivo); Y199 ELLEQQKyTVTVDYW in Pkinase (in vivo)
